SynGO synapse annotation of Ramp1
GO-CAM causal activity model. Organism: Rattus norvegicus.
Rationale: Puncta for RAMP1 colocalize with puncta for VGLUT2 and Synaptophysin in the dorsal horn of the rat spinal cord (fig 5). Some of the puncta also colocalize with enkephalins, an opioid marker. Based on the known transmembrane topology of this protein, "integral component of ... membrane" term was selected.. Experimental description: Immunohistochemistry Adult male Sprague-Dawley rats (250 -300 g, Harlan, Indianapolis, IN, USA) were killed with pentobarbital (100 mg/kg) and fixed immediately by aortic perfusion of 100 ml phosphate buffer [...] Antibodies RAMP1 rabbit serum CURE9892 Raised against the C-terminal 9 residues of human RAMP1

Annotated activities:
1. activity of Ramp1 [PMID 17614212]
   occurs in: synaptic membrane (part of glutamatergic synapse (part of spinal cord)) [PMID 17614212]

Gene products: Ramp1